Vitamin K 3 (part 2 of 2)
Homo sapiens, Comparative Toxicogenomics Database, MeSH D024483

- Resveratrol inhibits the reaction [NQO2 protein results in increased reduction of Vitamin K 3] (PMID 29281794)
- OGG1 protein SNP results in increased susceptibility to Vitamin K 3 (PMID 17651912)
- [sodium arsenite co-treated with Vitamin K 3] results in increased cleavage of PARP1 protein (PMID 19082730)
- Alpha-Amanitin inhibits the reaction [Vitamin K 3 results in decreased expression of PCNA protein] (PMID 21533478)
- Cycloheximide inhibits the reaction [Vitamin K 3 results in decreased expression of PCNA protein] (PMID 21533478)
- Dactinomycin inhibits the reaction [Vitamin K 3 results in decreased expression of PCNA protein] (PMID 21533478)
- Vitamin K 3 inhibits the reaction [TNF protein affects the localization of RELA protein] (PMID 20030669)
- tempol inhibits the reaction [Vitamin K 3 inhibits the reaction [RHOA protein binds to Guanosine Triphosphate]] (PMID 21257924)
- tempol inhibits the reaction [Vitamin K 3 results in decreased prenylation of RHOA protein] (PMID 21257924)
- Vitamin K 3 inhibits the reaction [RHOA protein binds to Guanosine Triphosphate] (PMID 21257924)
- Vitamin K 3 inhibits the reaction [sodium arsenite results in decreased degradation of SIRT1 mRNA] (PMID 24106086)
- SOD2 protein results in decreased susceptibility to Vitamin K 3 (PMID 14660625)
- SOD2 protein results in increased susceptibility to Vitamin K 3 (PMID 15986238)
- [Asbestos, Amosite co-treated with TNF protein] results in increased susceptibility to Vitamin K 3 (PMID 8817062)
- Vitamin K 3 promotes the reaction [[Asbestos, Amosite co-treated with TNF protein] results in increased metabolism of Adenosine Triphosphate] (PMID 8817062)
- EUK-134 inhibits the reaction [Vitamin K 3 results in increased expression of TP53 protein] (PMID 25005833)
- SB 203580 inhibits the reaction [[sodium arsenite co-treated with Vitamin K 3] results in increased phosphorylation of TP53 protein] (PMID 19082730)
- [sodium arsenite co-treated with Vitamin K 3] results in increased phosphorylation of TP53 protein (PMID 19082730)
- Vitamin K 3 inhibits the reaction [sodium arsenite results in decreased degradation of VHL mRNA] (PMID 24106086)

Effects on cell and tissue processes:
- manganese protoporphyrin inhibits the reaction [Vitamin K 3 results in increased actin cytoskeleton reorganization], in Pleura, Epithelial Cells, Cell Line, Tumor (PMID 21257924)
- Vitamin K 3 results in increased actin cytoskeleton reorganization, in Pleura, Epithelial Cells, Cell Line, Tumor (PMID 21257924)
- Vitamin K 3 results in increased alkaline phosphatase activity, in Colon, Cell Line, Tumor (PMID 31238027)
- NFKB1 protein affects the reaction [Nicotine inhibits the reaction [Vitamin K 3 results in increased apoptotic process]], in Lung, Cell Line, Tumor (PMID 16598845)
- NFKB1 protein affects the reaction [Vitamin K 3 results in increased apoptotic process], in Lung, Cell Line, Tumor (PMID 16598845)
- Nicotine inhibits the reaction [Vitamin K 3 results in increased apoptotic process], in Lung, Cell Line, Tumor (PMID 16598845)
- Vitamin K 3 results in increased apoptotic process, in Lung, Cell Line, Tumor (PMID 16598845)
- Vitamin K 3 results in increased apoptotic process, in Liver, Cell Line (PMID 37046073)
- Vitamin K 3 affects ATP biosynthetic process, in HCT116 Cells (PMID 35435491)
- Vitamin K 3 metabolite affects ATP biosynthetic process, in HCT116 Cells (PMID 35435491)
- Dicumarol promotes the reaction [Vitamin K 3 results in increased cell death], in Pancreas, Cell Line, Tumor (PMID 15240547)
- Vitamin K 3 analog affects cell death, in Breast, Cell Line (PMID 29141199)
- Vitamin K 3 analog affects cell death, in Lung, Cell Line (PMID 29141199)
- [Vitamin K 3 analog co-treated with Doxorubicin] results in decreased cell death, in Lung, Cell Line (PMID 29141199)
- [Vitamin K 3 analog co-treated with Doxorubicin] results in increased cell death, in A549 Cells (PMID 29141199)
- [Vitamin K 3 analog co-treated with ferrous sulfate] results in increased cell death, in Hep G2 Cells (PMID 29141199)
- Vitamin K 3 analog promotes the reaction [Hydrogen Peroxide results in increased cell death], in Hep G2 Cells (PMID 29141199)
- Vitamin K 3 analog promotes the reaction [tert-Butylhydroperoxide results in increased cell death], in Hep G2 Cells (PMID 29141199)
- Vitamin K 3 analog results in increased cell death, in MCF-7 Cells (PMID 22560901, 29141199)
- Vitamin K 3 analog results in increased cell death, in Hep G2 Cells (PMID 29141199)
- Vitamin K 3 analog results in increased cell death, in A549 Cells (PMID 29141199)
- Vitamin K 3 results in increased cell death, in Pancreas, Cell Line, Tumor (PMID 15240547)
- [Amitrole results in increased susceptibility to [Ascorbic Acid co-treated with Vitamin K 3]] which results in decreased cell growth, in MCF-7 Cells (PMID 29467594)
- [Arsenic Trioxide results in increased susceptibility to [Ascorbic Acid co-treated with Vitamin K 3]] which results in decreased cell growth, in MCF-7 Cells (PMID 29467594)
- CAT protein inhibits the reaction [[Arsenic Trioxide results in increased susceptibility to [Ascorbic Acid co-treated with Vitamin K 3]] which results in decreased cell growth], in MCF-7 Cells (PMID 29467594)
- Vitamin K 3 results in decreased cell growth, in Colon, Cell Line, Tumor (PMID 31238027)
- Vitamin K 3 results in decreased cell migration, in Colon, Tumor Cells, Cultured (PMID 31238027)
- EUK-134 inhibits the reaction [Vitamin K 3 results in decreased cell population proliferation], in Brain, Cell Line, Tumor (PMID 25005833)
- Vitamin K 3 results in decreased cell population proliferation, in Hep G2 Cells (PMID 24189122)
- Vitamin K 3 results in decreased cell population proliferation, in Brain, Cell Line, Tumor (PMID 25005833)
- Vitamin K 3 results in decreased cell population proliferation, in MCF-7 Cells (PMID 22560901)
- marliolide affects the reaction [NFE2L2 protein affects the reaction [Vitamin K 3 results in decreased cellular metabolic process]], in Keratinocytes, Cell Line, Transformed (PMID 31319135)
- marliolide affects the reaction [NFE2L2 protein affects the reaction [Vitamin K 3 results in decreased cellular metabolic process]], in Foreskin, Cell Line, Transformed (PMID 31319135)
- marliolide inhibits the reaction [Vitamin K 3 results in decreased cellular metabolic process], in Keratinocytes, Cell Line, Transformed (PMID 31319135)
- marliolide inhibits the reaction [Vitamin K 3 results in decreased cellular metabolic process], in Foreskin, Cell Line, Transformed (PMID 31319135)
- NFE2L2 protein affects the reaction [Vitamin K 3 results in decreased cellular metabolic process], in Keratinocytes, Cell Line, Transformed (PMID 31319135)
- NFE2L2 protein affects the reaction [Vitamin K 3 results in decreased cellular metabolic process], in Foreskin, Cell Line, Transformed (PMID 31319135)
- Thioctic Acid affects the reaction [NFE2L2 protein affects the reaction [Vitamin K 3 results in decreased cellular metabolic process]], in Keratinocytes, Cell Line, Transformed (PMID 31319135)
- Thioctic Acid affects the reaction [NFE2L2 protein affects the reaction [Vitamin K 3 results in decreased cellular metabolic process]], in Foreskin, Cell Line, Transformed (PMID 31319135)
- Thioctic Acid inhibits the reaction [Vitamin K 3 results in decreased cellular metabolic process], in Keratinocytes, Cell Line, Transformed (PMID 31319135)
- Thioctic Acid inhibits the reaction [Vitamin K 3 results in decreased cellular metabolic process], in Foreskin, Cell Line, Transformed (PMID 31319135)
- Vitamin K 3 results in decreased cellular metabolic process, in Keratinocytes, Cell Line, Transformed (PMID 31319135)
- Vitamin K 3 results in decreased cellular metabolic process, in Foreskin, Cell Line, Transformed (PMID 31319135)
- Vitamin K 3 results in increased cellular response to DNA damage stimulus, in Hep G2 Cells (PMID 28745489)
- Vitamin K 3 results in increased cellular response to DNA damage stimulus, in HT29 Cells (PMID 26542539)
- Vitamin K 3 results in decreased cellular response to xenobiotic stimulus, in HEK293 Cells (PMID 38175295)
- Vitamin K 3 results in decreased cellular response to xenobiotic stimulus, in Hep G2 Cells (PMID 38175295)
- Vitamin K 3 results in decreased cellular response to xenobiotic stimulus, in MCF-7 Cells (PMID 38175295)
- [Vitamin K 3 results in decreased cellular response to xenobiotic stimulus] inhibits the reaction [Idarubicin results in increased abundance of idarubicinol], in HEK293 Cells (PMID 38175295)
- [Vitamin K 3 results in decreased cellular response to xenobiotic stimulus] inhibits the reaction [Idarubicin results in increased abundance of idarubicinol], in Hep G2 Cells (PMID 38175295)
- [Vitamin K 3 results in decreased cellular response to xenobiotic stimulus] inhibits the reaction [Idarubicin results in increased abundance of idarubicinol], in MCF-7 Cells (PMID 38175295)
- [Vitamin K 3 results in decreased cellular response to xenobiotic stimulus] which results in decreased metabolism of Idarubicin, in HEK293 Cells (PMID 38175295)
- [Vitamin K 3 results in decreased cellular response to xenobiotic stimulus] which results in decreased metabolism of Idarubicin, in Hep G2 Cells (PMID 38175295)
- [Vitamin K 3 results in decreased cellular response to xenobiotic stimulus] which results in decreased metabolism of Idarubicin, in MCF-7 Cells (PMID 38175295)
- [[Vitamin K 3 results in decreased cellular response to xenobiotic stimulus] which results in decreased metabolism of Idarubicin] which results in decreased abundance of idarubicinol, in HEK293 Cells (PMID 38175295)
- [[Vitamin K 3 results in decreased cellular response to xenobiotic stimulus] which results in decreased metabolism of Idarubicin] which results in decreased abundance of idarubicinol, in Hep G2 Cells (PMID 38175295)
- [[Vitamin K 3 results in decreased cellular response to xenobiotic stimulus] which results in decreased metabolism of Idarubicin] which results in decreased abundance of idarubicinol, in MCF-7 Cells (PMID 38175295)
- Vitamin K 3 results in increased cornification, in Keratinocytes, Cells, Cultured (PMID 38598786)
- Vitamin K 3 results in increased detection of oxidative stress, in Caco-2 Cells (PMID 36028061)
- Vitamin K 3 results in increased detection of oxidative stress, in Hep G2 Cells (PMID 36028061)
- [Vitamin K 3 results in increased detection of oxidative stress] which results in increased abundance of Hydrogen Peroxide, in Caco-2 Cells (PMID 36028061)
- [Vitamin K 3 results in increased detection of oxidative stress] which results in increased abundance of Hydrogen Peroxide, in Hep G2 Cells (PMID 36028061)
- EUK-134 inhibits the reaction [Vitamin K 3 results in decreased glutathione biosynthetic process], in Brain, Cell Line, Tumor (PMID 25005833)
- Vitamin K 3 results in decreased glutathione biosynthetic process, in Brain, Cell Line, Tumor (PMID 25005833)
- EUK-134 inhibits the reaction [Vitamin K 3 results in decreased glutathione peroxidase activity], in Brain, Cell Line, Tumor (PMID 25005833)
- Vitamin K 3 results in decreased glutathione peroxidase activity, in Brain, Cell Line, Tumor (PMID 25005833)
- Vitamin K 3 affects hydrogen peroxide metabolic process, in Neurons, Cell Line, Tumor (PMID 34029635)
- Vitamin K 3 affects hydrogen peroxide metabolic process, in Trophoblasts, Cell Line, Tumor (PMID 36336211)
- [Vitamin K 3 affects hydrogen peroxide metabolic process] which results in increased abundance of Hydrogen Peroxide, in Neurons, Cell Line, Tumor (PMID 34029635)
- [Vitamin K 3 affects hydrogen peroxide metabolic process] which results in increased abundance of Hydrogen Peroxide, in Trophoblasts, Cell Line, Tumor (PMID 36336211)
- EUK-134 inhibits the reaction [Vitamin K 3 results in increased lipid catabolic process], in Brain, Cell Line, Tumor (PMID 25005833)
- Vitamin K 3 results in increased lipid catabolic process, in Brain, Cell Line, Tumor (PMID 25005833)
- Vitamin K 3 results in increased lipid droplet formation, in Liver, Cell Line (PMID 37046073)
- manganese protoporphyrin inhibits the reaction [Vitamin K 3 results in increased lipid oxidation], in Pleura, Epithelial Cells, Cell Line, Tumor (PMID 21257924)
- manganese protoporphyrin inhibits the reaction [Vitamin K 3 results in increased lipid oxidation], in Epithelial Cells, Cells, Cultured (PMID 21257924)
- manganese protoporphyrin inhibits the reaction [[Vitamin K 3 results in increased lipid oxidation] which results in increased abundance of 8-epi-prostaglandin F2alpha], in Epithelial Cells, Cells, Cultured (PMID 21257924)
- manganese protoporphyrin inhibits the reaction [[Vitamin K 3 results in increased lipid oxidation] which results in increased abundance of 8-epi-prostaglandin F2alpha], in Pleura, Epithelial Cells, Cell Line, Tumor (PMID 21257924)
- tempol inhibits the reaction [Vitamin K 3 results in increased lipid oxidation], in Pleura, Epithelial Cells, Cell Line, Tumor (PMID 21257924)
- tempol inhibits the reaction [Vitamin K 3 results in increased lipid oxidation], in Epithelial Cells, Cells, Cultured (PMID 21257924)
- tempol inhibits the reaction [[Vitamin K 3 results in increased lipid oxidation] which results in increased abundance of 8-epi-prostaglandin F2alpha], in Epithelial Cells, Cells, Cultured (PMID 21257924)
- tempol inhibits the reaction [[Vitamin K 3 results in increased lipid oxidation] which results in increased abundance of 8-epi-prostaglandin F2alpha], in Pleura, Epithelial Cells, Cell Line, Tumor (PMID 21257924)
- Vitamin K 3 results in increased lipid oxidation, in Epithelial Cells, Cells, Cultured (PMID 21257924)
- Vitamin K 3 results in increased lipid oxidation, in Pleura, Epithelial Cells, Cell Line, Tumor (PMID 21257924)
- [Vitamin K 3 results in increased lipid oxidation] which results in increased abundance of 8-epi-prostaglandin F2alpha, in Epithelial Cells, Cells, Cultured (PMID 21257924)
- [Vitamin K 3 results in increased lipid oxidation] which results in increased abundance of 8-epi-prostaglandin F2alpha, in Pleura, Epithelial Cells, Cell Line, Tumor (PMID 21257924)
- [Vitamin K 3 analog co-treated with Doxorubicin] results in decreased metabolic process, in A549 Cells (PMID 29141199)
- [Vitamin K 3 analog co-treated with Doxorubicin] results in decreased metabolic process, in Lung, Cell Line (PMID 29141199)
- [MSH2 protein results in increased mismatch repair] which results in increased susceptibility to Vitamin K 3, in Precursor Cells, B-Lymphoid, Cell Line (PMID 31294882)
- Vitamin K 3 results in increased negative regulation of cell population proliferation, in Precursor Cells, B-Lymphoid, Cell Line (PMID 31294882)
- Vitamin K 3 results in increased negative regulation of mitotic cell cycle, in Colon, Cell Line, Tumor (PMID 31238027)
- tempol inhibits the reaction [Vitamin K 3 results in increased negative regulation of Rho-dependent protein serine/threonine kinase activity], in Epithelial Cells, Cells, Cultured (PMID 21257924)
- tempol inhibits the reaction [Vitamin K 3 results in increased negative regulation of Rho-dependent protein serine/threonine kinase activity], in Pleura, Epithelial Cells, Cell Line, Tumor (PMID 21257924)
- Vitamin K 3 results in increased negative regulation of Rho-dependent protein serine/threonine kinase activity, in Epithelial Cells, Cells, Cultured (PMID 21257924)
- Vitamin K 3 results in increased negative regulation of Rho-dependent protein serine/threonine kinase activity, in Pleura, Epithelial Cells, Cell Line, Tumor (PMID 21257924)
- Vitamin K 3 results in increased positive regulation of apoptotic process, in HL-60 Cells (PMID 26102013)
- Vitamin K 3 results in increased positive regulation of apoptotic process, in HeLa Cells (PMID 24106086)
- manganese protoporphyrin inhibits the reaction [Vitamin K 3 results in increased positive regulation of cell death], in Epithelial Cells, Cells, Cultured (PMID 21257924)
- manganese protoporphyrin inhibits the reaction [Vitamin K 3 results in increased positive regulation of cell death], in Pleura, Epithelial Cells, Cell Line, Tumor (PMID 21257924)
- tempol inhibits the reaction [Vitamin K 3 results in increased positive regulation of cell death], in Epithelial Cells, Cells, Cultured (PMID 21257924)
- tempol inhibits the reaction [Vitamin K 3 results in increased positive regulation of cell death], in Pleura, Epithelial Cells, Cell Line, Tumor (PMID 21257924)
- Vitamin K 3 results in increased positive regulation of cell death, in Epithelial Cells, Cells, Cultured (PMID 21257924)
- Vitamin K 3 results in increased positive regulation of cell death, in Pleura, Epithelial Cells, Cell Line, Tumor (PMID 21257924)
- Vitamin K 3 results in increased positive regulation of cell death, in Bone and Bones, Mesenchymal Stem Cells, Cell Line, Tumor (PMID 28377212)
- Vitamin K 3 results in increased positive regulation of necrotic cell death, in HL-60 Cells (PMID 26102013)
- Vitamin K 3 results in increased positive regulation of peptidyl-tyrosine phosphorylation, in HeLa Cells (PMID 24106086)
- [Vitamin K 3 results in increased positive regulation of peptidyl-tyrosine phosphorylation] which results in increased phosphorylation of ELAVL1 protein, in HeLa Cells (PMID 24106086)
- [Vitamin K 3 results in increased positive regulation of peptidyl-tyrosine phosphorylation] which results in increased phosphorylation of JAK3 protein, in HeLa Cells (PMID 24106086)
- Acetylcysteine inhibits the reaction [Vitamin K 3 results in increased positive regulation of reactive oxygen species biosynthetic process], in HL-60 Cells (PMID 32109484)
- sodium arsenite promotes the reaction [Vitamin K 3 results in increased positive regulation of reactive oxygen species biosynthetic process], in HeLa Cells (PMID 24106086)
- Vitamin K 3 promotes the reaction [sodium arsenite results in increased positive regulation of reactive oxygen species biosynthetic process], in HeLa Cells (PMID 24106086)
- Vitamin K 3 results in increased positive regulation of reactive oxygen species biosynthetic process, in Esophagus, Cell Line, Tumor (PMID 27422292)
- Vitamin K 3 results in increased positive regulation of reactive oxygen species biosynthetic process, in HL-60 Cells (PMID 32109484)
- Vitamin K 3 results in increased positive regulation of reactive oxygen species biosynthetic process, in HeLa Cells (PMID 24106086)
- JAK3 protein promotes the reaction [Vitamin K 3 inhibits the reaction [sodium arsenite results in increased positive regulation of stress granule assembly]], in HeLa Cells, Stress Granules (PMID 24106086)
- Vitamin K 3 inhibits the reaction [sodium arsenite results in increased positive regulation of stress granule assembly], in HeLa Cells, Stress Granules (PMID 24106086)
- JAK3 protein promotes the reaction [Vitamin K 3 inhibits the reaction [sodium arsenite results in increased protein localization to organelle]], in HeLa Cells, Stress Granules (PMID 24106086)
- JAK3 protein promotes the reaction [Vitamin K 3 inhibits the reaction [[sodium arsenite results in increased protein localization to organelle] which affects the localization of TIA1 protein]], in HeLa Cells, Stress Granules (PMID 24106086)
- Vitamin K 3 inhibits the reaction [sodium arsenite results in increased protein localization to organelle], in HeLa Cells, Stress Granules (PMID 24106086)
- Vitamin K 3 inhibits the reaction [[sodium arsenite results in increased protein localization to organelle] which affects the localization of ELAVL1 protein], in HeLa Cells, Stress Granules (PMID 24106086)
- Vitamin K 3 inhibits the reaction [[sodium arsenite results in increased protein localization to organelle] which affects the localization of TIA1 protein], in HeLa Cells, Stress Granules (PMID 24106086)
- [[Vitamin K 3 results in increased phosphorylation of JAK3 protein] which results in increased phosphorylation of ELAVL1 protein] which results in decreased protein localization to organelle, in HeLa Cells, Stress Granules (PMID 24106086)
- [[[Vitamin K 3 results in increased phosphorylation of JAK3 protein] which results in increased phosphorylation of ELAVL1 protein] which results in decreased protein localization to organelle] which affects the localization of ELAVL1 protein, in HeLa Cells, Stress Granules (PMID 24106086)
- EUK-134 inhibits the reaction [Vitamin K 3 results in increased protein oxidation], in Brain, Cell Line, Tumor (PMID 25005833)
- Vitamin K 3 results in increased protein oxidation, in Brain, Cell Line, Tumor (PMID 25005833)
- marliolide inhibits the reaction [Vitamin K 3 results in increased reactive oxygen species biosynthetic process], in Keratinocytes, Cell Line, Transformed (PMID 31319135)
- NFE2L2 protein affects the reaction [marliolide inhibits the reaction [Vitamin K 3 results in increased reactive oxygen species biosynthetic process]], in Keratinocytes, Cell Line, Transformed (PMID 31319135)
- NFE2L2 protein affects the reaction [[Vitamin K 3 co-treated with Thioctic Acid] results in increased reactive oxygen species biosynthetic process], in Keratinocytes, Cell Line, Transformed (PMID 31319135)
- NFE2L2 protein affects the reaction [[Vitamin K 3 co-treated with Thioctic Acid] results in increased reactive oxygen species biosynthetic process], in Foreskin, Cell Line, Transformed (PMID 31319135)
- NFE2L2 protein affects the reaction [Vitamin K 3 results in increased reactive oxygen species biosynthetic process], in Keratinocytes, Cell Line, Transformed (PMID 31319135)
- NFE2L2 protein affects the reaction [Vitamin K 3 results in increased reactive oxygen species biosynthetic process], in Foreskin, Cell Line, Transformed (PMID 31319135)
- [Vitamin K 3 co-treated with Thioctic Acid] results in increased reactive oxygen species biosynthetic process, in Keratinocytes, Cell Line, Transformed (PMID 31319135)
- [Vitamin K 3 co-treated with Thioctic Acid] results in increased reactive oxygen species biosynthetic process, in Foreskin, Cell Line, Transformed (PMID 31319135)
- Vitamin K 3 results in increased reactive oxygen species biosynthetic process, in Keratinocytes, Cell Line, Transformed (PMID 31319135)
- Vitamin K 3 results in increased reactive oxygen species biosynthetic process, in Foreskin, Cell Line, Transformed (PMID 31319135)
- Vitamin K 3 results in increased reactive oxygen species biosynthetic process, in Bronchi, Epithelial Cells, Cell Line, Mitochondria (PMID 30278417)
- EUK-134 inhibits the reaction [Vitamin K 3 results in increased reactive oxygen species metabolic process], in Brain, Cell Line, Tumor (PMID 25005833)
- Vitamin K 3 affects reactive oxygen species metabolic process, in Neurons, Cell Line, Tumor, Intracellular Space (PMID 34029635)
- Vitamin K 3 affects reactive oxygen species metabolic process, in Insulin-Secreting Cells, Cell Line, Transformed (PMID 35563431)
- [Vitamin K 3 affects reactive oxygen species metabolic process] which results in increased abundance of Reactive Oxygen Species, in Neurons, Cell Line, Tumor, Intracellular Space (PMID 34029635)
- [Vitamin K 3 affects reactive oxygen species metabolic process] which results in increased abundance of Reactive Oxygen Species, in Insulin-Secreting Cells, Cell Line, Transformed (PMID 35563431)
- Vitamin K 3 results in increased reactive oxygen species metabolic process, in Brain, Cell Line, Tumor (PMID 25005833)
- Vitamin K 3 affects regulation of mitochondrial membrane potential, in Hep G2 Cells (PMID 24189122)
- Vitamin K 3 affects regulation of mitochondrial membrane potential, in Hepatocytes, Cells, Cultured (PMID 24189122)
- Vitamin K 3 analog inhibits the reaction [Doxorubicin affects regulation of mitochondrial membrane potential], in Lung, Cell Line (PMID 29141199)
- [POLK protein results in increased translesion synthesis] which results in decreased susceptibility to Vitamin K 3, in Precursor Cells, B-Lymphoid, Cell Line (PMID 31294882)
- Vitamin K 3 results in decreased wound healing, spreading of cells, in Colon, Cell Line, Tumor (PMID 31238027)
